transposition of the great arteries
Key event 1970, AOP-Wiki

Level of organisation: Organ
Upstream events: Neural crest cell migration, reduced

Part of:
- Inhibition of RALDH2 causes reduced all-trans retinoic acid levels, leading to transposition of the great arteries (AOP 436, as adverse outcome)

How it works:
The pharyngeal arches include the pharyngeal arteries, which are responsible for correct vascular development. There are six pharyngeal arteries from which the third, fourth and sixth artery will become part of the great vessels. The third pharyngeal arteries become the carotid artery, The right fourth artery becomes the proximal part of the subclavian artery, while the left fourth pharyngeal artery will form the aortic arch. The right sixth pharyngeal artery will form the proximal part of the pulmonary arteries and the left artery will become the ductus arteriosus. Stressors related to this AO showed relationships to the ATRA pathway. Vitamin A deficiency in embryos results in heart developmental defects such as septal defects, abnormalities to the inflow and outflow tract, aortic arch abnormalities and coronary malformations in quail and rat (Dersch & Zile, 1993; Heine et al., 1985; Wilson & Warkany, 1949, 1950).

References:
Cipollone, D., Amati, F., Carsetti, R., Placidi, S., Biancolella, M., D’Amati, G., Novelli, G., Siracusa, G., & Marino, B. (2006). A multiple retinoic acid antagonist induces conotruncal anomalies, including transposition of the great arteries, in mice. Cardiovascular Pathology : The Official Journal of the Society for Cardiovascular Pathology, 15(4), 194–202. https://doi.org/10.1016/J.CARPATH.2006.04.004
Dersch, H., & Zile, M. H. (1993). Induction of normal cardiovascular development in the vitamin A-deprived quail embryo by natural retinoids. Developmental Biology, 160(2), 424–433. https://doi.org/10.1006/dbio.1993.1318
Fujino, H., Nakagawa, M., Nishijima, S., Okamoto, N., Hanato, T., Watanabe, N., Shirai, T., Kamiya, H., & Takeuchi, Y. (2005). Morphological differences in cardiovascular anomalies induced by bis-diamine between Sprague-Dawley and Wistar rats. Congenital Anomalies, 45(2), 52–58. https://doi.org/10.1111/j.1741-4520.2005.00063.x
Heine, U. I., Roberts, A. B., Munoz, E. F., Roche, N. S., & Sporn, M. B. (1985). Effects of retinoid deficiency on the development of the heart and vascular system of the quail embryo. Virchows Archiv. B, Cell Pathology Including Molecular Pathology, 50(2), 135–152. https://doi.org/10.1007/BF02889897
Kise, K., Nakagawa, M., Okamoto, N., Hanato, T., Watanabe, N., Nishijima, S., Fujino, H., Takeuchi, Y., & Shiraishi, I. (2005). Teratogenic effects of bis-diamine on the developing cardiac conduction system. Birth Defects Research Part A - Clinical and Molecular Teratology, 73(8), 547–554. https://doi.org/10.1002/bdra.20163
Kuribayashi, T., & Roberts, W. C. (1993). Tetralogy of fallot, truncus arteriosus, abnormal myocardial architecture and anomalies of the aortic arch system induced by bis-diamine in rat fetuses. Journal of the American College of Cardiology, 21(3), 768–776. https://doi.org/10.1016/0735-1097(93)90111-D
Nishijima, S., Nakagawa, M., Fujino, H., Hanato, T., Okamoto, N., & Shimada, M. (2000). Teratogenic effects of bis-diamine on early embryonic rat heart: An in vitro study. Teratology, 62(2), 115–122. https://doi.org/10.1002/1096-9926(200008)62:2<115::aid-tera8>3.0.co;2-%23
Okamoto, N., Nakagawa, M., Fujino, H., Nishijima, S., Hanato, T., Narita, T., Takeuchi, Y., & Imanaka-Yoshida, K. (2004). Teratogenic Effects of Bis-diamine on the Developing Myocardium. Birth Defects Research Part A - Clinical and Molecular Teratology, 70(3), 132–141. https://doi.org/10.1002/bdra.20001
Okishima, T., Takamura, K., Matsuoka, Y., Ohdo, S., & Hayakawa, K. (1992). Cardiovascular anomalies in chick embryos produced by bis‐diamine in dimethylsulfoxide. Teratology, 45(2), 155–162. https://doi.org/10.1002/tera.1420450209
Tasaka, H., Takenaka, H., Okamoto, N., Onitsuka, T., Koga, Y., & Hamada, M. (1991). Abnormal development of cardiovascular systems in rat embryos treated with bisdiamine. Teratology, 43(3), 191–200. https://doi.org/10.1002/tera.1420430303
Wang, S., Huang, W., Castillo, H. A., Kane, M. A., Xavier-Neto, J., Trainor, P. A., & Moise, A. R. (2018). Alterations in retinoic acid signaling affect the development of the mouse coronary vasculature. Developmental Dynamics, 247(8), 976–991. https://doi.org/10.1002/dvdy.24639
Wilson, J. G., & Warkany, J. (1949). Aortic-arch and cardiac anomalies in the offspring of vitamin A deficient rats. The American Journal of Anatomy, 85(1), 113–155. https://doi.org/10.1002/AJA.1000850106
Wilson, J. G., & Warkany, J. (1950). Cardiac and aortic arch anomalies in the offspring of vitamin A deficient rats correlated with similar human anomalies. Pediatrics, 5(4), 708–725. https://doi.org/10.1542/peds.5.4.708